Caption: Arginine catabolic pathways in P. aeruginosa PAO1. Only relevant intermediates and genes are indicated. ADI, arginine deiminase pathway; AST, AST pathway; ADC, ADC pathway; ATA, ATA pathway; TCA, tricarboxylic acid. Also illustrated are two more routes for 2-KA synthesis: arginine racemase/d-arginine dehydrogenase in P. aeruginosa PAO1 (ADH) and l-arginine oxidase in P. putida P2 (AO). aruF, AST; aruH, ATA; aruI, 2-KA decarboxylase; gabD, 4-aminobutyraldehyde dehydrogenase; gabT, 4-aminobutyrate transaminase; gbuA, 4-guanidinobutyrase; kauB, GUBAL/4-aminobutyraldehyde dehydrogenase.
Paper: Functional Genomics Enables Identification of Genes of the Arginine Transaminase Pathway in Pseudomonas aeruginosa . Zhe Yang, et al. J Bacteriol. 2007 Jun;189(11):3945-3953. PMC1913404, F1
Pathway figure: Arginine catabolic pathways in P
